Polyunsaturated fatty acyl-CoAs

SwissLipids class SLM:000390050.
Abbreviation: PUFA-CoA
Parent class: Fatty acyl-CoAs
Formula: C22H31N7O17P3SR
SMILES: CC(C)(COP([O-])(=O)OP([O-])(=O)OC[C@H]1O[C@H]([C@H](O)[C@@H]1OP([O-])([O-])=O)n1cnc2c(N)ncnc12)[C@@H](O)C(=O)NCCC(=O)NCCSC([*])=O
ChEBI: CHEBI:77330
Lipid structures in the class: 74